3,5-Dibromo-4-hydroxybenzamide (cpd14962) in ModelSEED biochemistry

formula C7H4Br2NO2, charge -1, mass 294.0; SMILES NC(=O)c1cc(Br)c([O-])c(Br)c1; InChIKey GJLXTZOZEHWWTD-UHFFFAOYSA-M

KEGG C16246

Formed in:
- H2O + Bromoxynil <=> 3,5-Dibromo-4-hydroxybenzamide (rxn07594, EC 4.2.1.84)
Consumed in:
- H2O + H+ + 3,5-Dibromo-4-hydroxybenzamide => NH3 + 3,5-Dibromo-4-hydroxybenzoate (rxn07596, EC 3.5.1.-)